SEMA3A-Plexin repulsion signaling by inhibiting Integrin adhesion
Signed pathway graph from Reactome. Organism: Homo sapiens.

- GTP activates or gives rise to (+) GDP; Rac1-GTP
- PIP5K1gamma:Talin-1 activates or gives rise to (+) FARP2:PIP5KIgamma; TLN1
- R-Ras-GTP activates or gives rise to (+) phosphate; R-Ras-GDP
- Rac1-GDP activates or gives rise to (+) GDP; Rac1-GTP
- FARP2 is released or formed from Nrp-1 complexed with PlexinA:FARP2:Fyn, Sema3A dimer
- FARP2 activates or gives rise to (+) Rac1-GTP; FARP2:PIP5KIgamma; TLN1
- Nrp-1 complexed with PlexinA:FARP2:Fyn is a complex of Plexin-A:Fyn, FARP2, UniProt:O14786-1 NRP1
- Sema3A:Nrp-1:PlexinA:Fyn is a complex of Nrp-1 complexed with PlexinA:FARP2:Fyn, Sema3A dimer
- ADP is released or formed from FES, ATP, Sema3A:Nrp-1:PlexinA:Fyn
- Sema3A:NRP-1:pPlexin-A:Fyn:Fes is a complex of FES, ATP, Sema3A:Nrp-1:PlexinA:Fyn
- Sema3A:Nrp-1:pPlexinA:Fyn:Fes:Rac-1-GTP is a complex of Rac1-GTP, Sema3A:NRP-1:pPlexin-A:Fyn:Fes
- Sema3A:Nrp-1:pPlexinA:Fyn:Fes:Rac-1-GTP:Rnd1 is a complex of Rnd1-GTP, Sema3A:Nrp-1:pPlexinA:Fyn:Fes:Rac-1-GTP
- Sema3A:Nrp-1:pPlexinA:Fyn:Fes:Rac-1-GTP:Rnd1 activates or gives rise to (+) R-Ras-GDP

Genes (4): FARP2, FES, NRP1, TLN1